type III secretion protein A
KEGG ortholog K04048
Symbol: yscA, sctA

Functional classification
  KEGG Orthology (KO) > Brite Hierarchies > Protein families: signaling and cellular processes > Secretion system
  Secretion system > Type III secretion system > Type III secretion related proteins

Cross-references
  TC: 3.A.6.1

References
  Michiels T et al. Analysis of virC, an operon involved in the secretion of Yop proteins by Yersinia enterocolitica. J Bacteriol 173:4994-5009 (1991) PMID:1860816
